A compound

Properties:
Formula: C5H11NO2
Exact mass: 117.079
Mol weight: 117.1463

This compound is 2-Amino-2-methylbutanoate.
KEGG compound C03571

Cross-references:
PubChem: 6363
NIKKAJI: J1.205J
